KATNBL1 (chromosome 15 open reading frame 29)
Signalling relations curated in SPIKE. Organism: Homo sapiens.

- Interacts with: KAT7 (Y2H) [PMID 16169070, 17145710]; HAP1 (Y2H) [PMID 16169070, 17145710]; CA12 (Y2H) [PMID 16169070, 17145710]